Reaction class: C1y-C8x:X-*:C2x+C2y-C8x+C8y; C1y-C8y:*-*:C2x+C2y+O1a-C8x+C8y+O1a
KEGG reaction class RC02003 (atom-type changes at the reaction centre, the different atoms and the matched atoms)

Substrate-product pairs:
  2,4,5-Trichloro-2,5-cyclohexadiene-1-ol / 2,5-Dichlorophenol

Reactions:
  2,4,5-Trichloro-2,5-cyclohexadiene-1-ol <=> 2,5-Dichlorophenol + Hydrochloric acid (R05484)

Pathways:
  Chlorocyclohexane and chlorobenzene degradation (rn00361)
  Microbial metabolism in diverse environments (rn01120)
